Alternate Carbon Metabolism in an organism that the file does not name
Subsystem of OptFlux repository model Nmb_iTM560, a genome-scale metabolic model of an organism that the file does not name. It holds 22 reactions and 22 genes.
The model file names no subsystems; reactions are grouped by the subsystem or pathway that their identifiers have in BiGG, VMH, KEGG or MetaCyc, so a group may be only a fragment of its pathway.

1. Arabinose-5-phosphate isomerase, EC 5.3.1.13
   D-Ribulose 5-phosphate <-> D-Arabinose 5-phosphate  (cytosol)
   Genes: NMB0352

2. Alcohol dehydrogenase (glycerol), EC 1.1.1.21, 1.1.1.72
   D-Glyceraldehyde + H+ + NADH <-> Glycerol + NAD+  (cytosol)
   Genes: NMB1395 or NMB1304 or NMB0546

3. Aldehyde dehydrogenase (acetaldehyde, NAD), EC 1.2.1.3, 1.2.1.5
   Acetaldehyde + H2O + NAD+ <-> Acetate + 2 H+ + NADH  (cytosol)
   Genes: NMB1353

4. Aldehyde dehydrogenase (acetaldehyde, NADP), EC 1.2.1.-, 1.2.1.4, 1.2.1.5
   Acetaldehyde + H2O + NADP+ <-> Acetate + 2 H+ + NADPH  (cytosol)
   Genes: NMB1353

5. Aldehyde dehydrogenase (propanal, NADP)
   H2O + NADP+ + Propanal -> 2 H+ + NADPH + Propionate (n-C3:0)  (cytosol)
   Genes: NMB0546

6. Propionate kinase, EC 2.7.2.15
   ADP C10H12N5O10P2 + Propanoyl phosphate <-> ATP C10H12N5O13P3 + Propionate (n-C3:0)  (cytosol)
   Genes: NMB0435 or NMB1518

7. 2-dehydro-3-deoxy-6-phosphogalactonate aldolase, EC 4.1.2.21, 4.1.2.55
   2-Dehydro-3-deoxy-D-galactonate 6-phosphate <-> Glyceraldehyde 3-phosphate + Pyruvate  (cytosol)
   Genes: NMB1394

8. Methylisocitrate lyase, EC 4.1.3.30
   Methylisocitrate <-> Pyruvate + Succinate  (cytosol)
   Genes: NMB0430

9. D-fructose 6-phosphate phosphatase
   D-Fructose 6-phosphate + H2O -> D-Fructose + Phosphate  (cytosol)
   Genes: NMB1663

10. Glycerol-3-phosphate dehydrogenase (NADP), EC 1.1.1.94
   Glycerol 3-phosphate + NADP+ <-> Dihydroxyacetone phosphate + H+ + NADPH  (cytosol)
   Genes: NMB2060

11. Aldose-1-epimerase, EC 5.1.3.3
   Beta D-Galactose -> D-Galactose  (periplasm)
   Genes: NMB0389

12. Gamma glutamyl putrescine oxidase
   Gamma-glutamyl-putrescine + H2O + O2 -> Gamma-glutamyl-gamma-butyraldehyde + Hydrogen peroxide + Ammonium  (cytosol)
   Genes: NMB0614

13. Gamma-glutamyl-gamma aminobutyric acid dehydrogenase, EC 1.2.1.-
   Gamma-glutamyl-gamma-butyraldehyde + H2O + NADP+ <-> Gamma-glutamyl-gamma aminobutyric acid + 2 H+ + NADPH  (cytosol)
   Genes: NMB1353

14. Gluconokinase, EC 2.7.1.12
   ATP C10H12N5O13P3 + D-Gluconate -> 6-Phospho-D-gluconate + ADP C10H12N5O10P2 + H+  (cytosol)
   Genes: NMB2028

15. Hydroxypyruvate reductase (NADH), EC 1.1.1.26, 1.1.1.29, 1.1.1.81
   H+ + Hydroxypyruvate + NADH -> glyc_R + NAD+  (cytosol)
   Genes: NMB0029

16. Hydroxypyruvate reductase (NADPH), EC 1.1.1, 1.1.1.79, 1.1.1.81
   H+ + Hydroxypyruvate + NADPH -> glyc_R + NADP+  (cytosol)
   Genes: NMB0029

17. Lactaldehyde dehydrogenase, EC 1.2.1.22
   H2O + L-Lactaldehyde + NAD+ -> 2 H+ + L-Lactate + NADH  (cytosol)
   Genes: NMB1968

18. 2-methylcitrate synthase, EC 2.3.3.5
   H2O + Oxaloacetate + Propanoyl-CoA + 2 H+ -> 2-Methylcitrate + CoA  (cytosol)
   Genes: NMB0431

19. Phosphoglycolate phosphatase, EC 3.1.3.18
   2-Phosphoglycolate + H2O -> Glycolate C2H3O3 + Phosphate  (cytosol)
   Genes: NMB1830 or NMB0620

20. Phosphate acetyltransferase, EC 2.3.1.222, 2.3.1.8
   Phosphate + Propanoyl-CoA <-> CoA + Propanoyl phosphate  (cytosol)
   Genes: NMB0631

21. Ribose 5-phosphate phosphatase
   H2O + Alpha-D-Ribose 5-phosphate -> Phosphate + D-Ribose  (cytosol)
   Genes: NMB1663

22. UDPglucose 4-epimerase, EC 5.1.3.2
   UDPglucose <-> UDPgalactose  (cytosol)
   Genes: NMB0064 or NMB0078